Organism: Bos taurus
Type: enzyme
General function: Involved in nucleic acid binding

Associated metabolites:
Zinc

Protein: EWSR1 protein (gene EWSR1, UniProt A8E651, BMDBP02456)